CKA1 (SGD:S000001297)
Organism: Saccharomyces cerevisiae S288C
Type: Gene Ontology causal activity model

Annotated activities:
- CKA1 acts in donor selection [genetic interaction: PMID 22496671]
- CKA1 acts in regulation of transcription by RNA polymerase III [direct assay: PMID 11551505]
- CKA1 acts in DNA damage response [direct assay: PMID 11551505]
- CKA1 acts in regulation of transcription by RNA polymerase I [direct assay: PMID 11551505]
- CKA1 has protein kinase activity [high throughput direct assay: PMID 16319894]
- CKA1 has protein serine/threonine kinase activity [direct assay: PMID 8226802]
Other statements:
- CKA1 (part of UTP-C complex) [direct assay: PMID 17515605]
- CKA1 (part of protein kinase CK2 complex) [direct assay: PMID 8135547]